Target: fibroblast growth factor receptor 4
Class: catalytic receptor
Family: Type V RTKs: FGF (fibroblast growth factor) receptor family
Genes: human FGFR4; mouse Fgfr4; rat Fgfr4

Ligands:
Endogenous: FGF-19 [FGF19] (agonist, binding; pKd 9.0; human; PMID 10525310)
Approved drug: erdafitinib (inhibitor, inhibition, non-selective; pIC50 8.2; human)
Approved drug: futibatinib (inhibitor, inhibition, non-selective; pIC50 8.5; human)
Approved drug: infigratinib (inhibitor, inhibition; pIC50 7.2; human; PMID 21936542)
Approved drug: nintedanib (inhibitor, inhibition; pIC50 6.2; human; PMID 18559524)
Approved drug: tasurgratinib (inhibitor, inhibition; pIC50 6.2; human)
aldafermin (agonist, binding; human; PMID 24728076)
BLU-9931 (inhibitor, irreversible inhibition, selective; pIC50 8.5; human; PMID 25776529)
LY2874455 (inhibitor, inhibition, family selective; pIC50 8.2; human; PMID 21900693)
PRN1371 (inhibitor, inhibition; pIC50 7.7; human; PMID 28665128)
TYRA-200 (inhibitor, inhibition; pKd 7.0-10.0; human)
compound 29 [PMID: 36356320] (inhibitor, inhibition; pIC50 6.8; human; PMID 36356320)
compound 7 [Nguyen et al., 2023] (inhibitor, inhibition; pIC50 6.4; human)
compound A34 [PMID: 35635004] (inhibitor, inhibition, selective; pIC50 8.3; human; PMID 35635004)
dabogratinib (inhibitor, inhibition; pIC50 6.4; human; PMID 39258897)
fexagratinib (inhibitor, inhibition; pIC50 6.8; human)
fisogatinib (inhibitor, irreversible inhibition, selective; pIC50 8.0; human)
fisogatinib (inhibitor, irreversible inhibition; pIC50 8.1; human; PMID 35635004)
irpagratinib (inhibitor, inhibition; pIC50 8.1; human)
roblitinib (inhibitor, inhibition; pIC50 8.7; human)
segigratinib (inhibitor, inhibition; pIC50 7.3; human; PMID 31438996)
zoligratinib (inhibitor, inhibition; pIC50 6.5; human; PMID 25169980)

Rank order of potency: FGF-1, FGF-2, FGF-4, FGF-9 > FGF-6, FGF-8: FGF-19 (Human)